Ortholog: ADP-ribosylation factor-like protein 3
KEGG ortholog K07944
Symbol: ARL3

## Diseases
* Retinitis pigmentosa (H00527)
* Joubert syndrome and related disorders (H00530)

## Functional classification
* KEGG Orthology (KO) > Brite Hierarchies > Protein families: signaling and cellular processes > Cilium and associated proteins
* KEGG Orthology (KO) > Brite Hierarchies > Protein families: signaling and cellular processes > GTP-binding proteins
* Cilium and associated proteins > Primary cilia and associated proteins > Other primary cilia associated proteins
* GTP-binding proteins > Small (monomeric) G-proteins > Arf/Sar Family > Arl2/Arl3

## Genes in model organisms
* Homo sapiens (human): ARL3
* Mus musculus (house mouse): Arl3
* Drosophila melanogaster (fruit fly): CG17819, dnd
* Caenorhabditis elegans (nematode): arl-3
* Rattus norvegicus (rat): Arl3
* Danio rerio (zebrafish): LOC141385701, arl3l1, arl3l2, arl3a, arl3b

## References
* Zhou C et al. Arl2 and Arl3 regulate different microtubule-dependent processes. Mol Biol Cell 17:2476-87 (2006) doi:10.1091/mbc.E05-10-0929
